Candidate Homo sapiens genes, from OCR of the figure and alias matching: EGFR, ADAM28, STAT3
Candidate Mus musculus genes, from OCR of the figure and alias matching: Egfr, Adam28, Stat3

Caption: CircRNAs mediate drug resistance of NSCLC (A) circRNAs function as miRNA sponges to mediate drug resistance. (B) circRNAs govern drug sensitivity as the sponges of RBPs. (C) circRNAs mediate drug resistance through a signaling pathway. (D) circRNAs control drug resistance by inhibiting T cells. (E) circRNAs regulate autophagy derived proteins to mediate drug resistance. (F) circRNAs control drug resistance by curbing glycolysis. The meaning of "→" is "promote", and "T" is "inhibit".
Paper: The emerging role of circular RNAs in drug resistance of non-small cell lung cancer. Tinghao Yan, et al. Front Oncol. 2022;12:1003230. PMC9592927, F2
Pathway figure: Emerging role of circular RNAs in drug resistance of non-small cell lung cancer
